BTN3A3 (Homo sapiens): relations recorded in Comparative Toxicogenomics Database

BTN3A3 is affected by (-)-epigallocatechin 3-gallate [PMID 22079256]; 5-fluorouracil [PMID 16101138]; Arsenic [PMID 18414638]; Arsenic Trioxide [PMID 27829220]; N(alpha)-methyl-L-tryptophan [PMID 31054353]; acrylamide [PMID 32763439]; aflatoxin B1 [PMID 20106945]; all-trans-retinoic acid [PMID 23830798, 33167477]; bisphenol A [PMID 25181051, 36232920]; calcitriol [PMID 26485663]; cisplatin [PMID 27392435]; cobalt dichloride [PMID 20105288]; cyclosporin A [PMID 20106945, 25562108, 27989131]; doxorubicin [PMID 29803840]; hydroquinone [PMID 31256213]; isotretinoin [PMID 20436886]; lead(0) [PMID 28903495]; ochratoxin A [PMID 29098329]; paracetamol [PMID 21420995]; potassium chromate [PMID 22079256]; sodium arsenite [PMID 22714537, 34032870]; sulforaphane [PMID 26833863, 31838189]; tert-butyl hydroperoxide [PMID 15336504]; triclosan [PMID 30510588]; valproic acid [PMID 23179753, 29154799].